Increased, intracellular sodium (Na+) leads to Activated, voltage-gated sodium channel
Key event relationship 1455, AOP-Wiki
Upstream event: Increased, intracellular sodium (Na+)
Downstream event: Activated, voltage-gated sodium channel

Part of:
- Molecular events lead to epilepsy (AOP 215)
- presynaptic neuron 1 activation to epilepsy (AOP 230)